# mtDNA modifications

Organism: Homo sapiens
Source: MitoCarta3.0 (Rath et al. 2021, PMID:33174596)

Members (1):
- METTL4 (methyltransferase 4, N6-adenosine): (matrix)

Parent terms: is a mtDNA maintenance
